Hymecromone
Oryctolagus cuniculus, Comparative Toxicogenomics Database, MeSH D006923

Interactions in context:
- ST1A8 protein results in increased sulfation of Hymecromone (PMID 11181495)
- UGT1-6 protein results in increased glucuronidation of Hymecromone (PMID 8068691)
